Haecon_GEMv05: Fructose and mannose metabolism
Organism: Haemonchus contortus
20 reactions and 20 genes.

1. ATP:D-glyceraldehyde 3-phosphotransferase (MAR00454), EC 2.7.1.28
   ATP + glyceraldehyde → ADP + D-glyceraldehyde 3-phosphate + H+  (cytosol)
   Evidence: PMID 12125098

2. D-Glucitol:NAD+ 2-oxidoreductase (MAR04315), EC 1.1.1.14
   D-glucitol + NAD+ ⇌ fructose + H+ + NADH  (cytosol)
   Genes: V3C99_016930

3. MAR04318, EC 2.7.1.-
   ATP + fructose → ADP + fructose-3-phosphate + H+  (cytosol)
   Genes: V3C99_007477 or V3C99_008847

4. D-Glucitol:NADP+ 1-oxidoreductase (MAR04316), EC 1.1.1.21
   D-glucitol + NADP+ ⇌ glucose + H+ + NADPH  (cytosol)
   Genes: V3C99_000626 or V3C99_006736 or V3C99_007720

5. Aldehyde Reductase (MAR02779), EC 1.1.1.21
   D-glucitol + NAD+ ⇌ glucose + H+ + NADH  (cytosol)
   Evidence: PMID 9537432

6. MAR04317, EC 2.7.1.-
   ATP + D-glucitol → ADP + H+ + sorbitol-3-phosphate  (cytosol)
   Genes: V3C99_007477 or V3C99_008847
   Evidence: PMID 2211634

7. D-fructose 1-phosphate D-glyceraldehyde-3-phosphate-lyase (MAR04356), EC 4.1.2.13
   DHAP + glyceraldehyde → fructose-1-phosphate  (cytosol)
   Genes: V3C99_002102 or V3C99_002103 or V3C99_002104 or V3C99_002108 or V3C99_002428
   Evidence: PMID 5114731, 5655259, 6054986

8. ATP:6-deoxy-L-galactose 1-phosphotransferase (MAR04402), EC 2.7.1.52
   6-deoxy-L-galactose + ATP ⇌ ADP + H+ + L-fucose-1-phosphate  (cytosol)
   Genes: V3C99_012893
   Evidence: PMID 12056818, 12413479

9. GTP:beta-L-fucose-1-phosphate guanylyltransferase (MAR04401), EC 2.7.7.30
   GTP + H+ + L-fucose-1-phosphate → GDP-L-fucose + PPi  (cytosol)
   Genes: V3C99_000132
   Evidence: PMID 5646162, 6251080

10. L-fucose aldose-ketose-isomerase (MAR04403), EC 5.3.1.25
   6-deoxy-L-galactose → L-fuculose  (cytosol)
   Evidence: PMID 457669, 5050937

11. MAR04297, EC 2.7.1.105
   ATP + fructose-6-phosphate → ADP + fructose-2,6-bisphosphate + H+  (cytosol)
   Genes: V3C99_005434 or V3C99_007244
   Evidence: PMID 7506254, 7688733

12. beta-D-fructose-2,6-bisphosphate 2-phosphohydrolase (MAR04706), EC 3.1.3.46, 3.1.3.11
   fructose-2,6-bisphosphate + H2O → fructose-6-phosphate + Pi  (cytosol)
   Genes: V3C99_005434 or V3C99_007244
   Evidence: PMID 11245921, 12379646, 15170386, 15581487, 16316985, 2837207

13. D-mannose-6-phosphate aldose-ketose-isomerase (MAR04383), EC 5.3.1.8
   fructose-6-phosphate ⇌ mannose-6-phosphate  (cytosol)
   Genes: V3C99_015637
   Evidence: PMID 10571009, 12231825, 15033941, 2085314, 7702210, 8381960

14. D-mannose 6-phosphate 1,6-phosphomutase (MAR04385), EC 5.4.2.8
   mannose-6-phosphate → mannose-1-phosphate  (cytosol)
   Genes: V3C99_006958
   Evidence: PMID 10593562, 12889654, 15361947

15. MAR04320, EC 2.7.1.-
   ATP + mannose-1-phosphate → ADP + D-mannose-1,6-bisphosphate + H+  (cytosol)
   Genes: V3C99_007477 or V3C99_008847
   Evidence: PMID 10085245

16. GDP:D-mannose-1-phosphate guanylyltransferase (MAR04386), EC 2.7.7.22, 2.7.7.13
   GDP + H+ + mannose-1-phosphate → GDP-mannose + Pi  (cytosol)
   Genes: V3C99_009369
   Evidence: PMID 13876695

17. GDP-alpha-D-mannose 4,6-hydro-lyase (GDP-4-dehydro-alpha-D-rhamnose-forming) (MAR04399), EC 4.2.1.47
   GDP-mannose → GDP-4-dehydro-6-deoxy-D-mannose + H2O  (cytosol)
   Genes: V3C99_007019
   Evidence: PMID 9893952

18. GDP-L-fucose:NADP+ 4-oxidoreductase (3,5-epimerizing) (MAR04400), EC 1.1.1.271
   GDP-4-dehydro-6-deoxy-D-mannose + H+ + NADH → GDP-L-fucose + NAD+  (cytosol)
   Genes: V3C99_002367
   Evidence: PMID 10410995, 2428310, 9603974

19. GDP-L-fucose:NADP+ 4-oxidoreductase (3,5-epimerizing) (MAR08768), EC 1.1.1.271
   GDP-4-dehydro-6-deoxy-D-mannose + H+ + NADPH → GDP-L-fucose + NADP+  (cytosol)
   Genes: V3C99_002367

20. GTP:alpha-D-mannose-1-phosphate guanylyltransferase (MAR04387), EC 2.7.7.13
   GTP + H+ + mannose-1-phosphate → GDP-mannose + PPi  (cytosol)
   Genes: V3C99_009369
   Evidence: PMID 10025667, 8549746, 9451026